# general secretion pathway protein H
KEGG ortholog K02457
Symbol: gspH

Pathways:
* Bacterial secretion system (map03070)
* Biofilm formation - Vibrio cholerae (map05111)

Functional classification:
* KEGG Orthology (KO) > Brite Hierarchies > Protein families: signaling and cellular processes > Secretion system
* Secretion system > Type II secretion system > General secretion pathway protein

Genes in model organisms:
* Escherichia coli K-12 MG1655: gspH
* Pseudomonas aeruginosa PAO1: PA0678, xcpU

Cross-references:
* COG: COG2165
* TC: 3.A.15

References:
* Reeves PJ et al. Molecular cloning and characterization of 13 out genes from Erwinia carotovora subspecies carotovora: genes encoding members of a general secretion pathway (GSP) widespread in gram-negative bacteria. Mol Microbiol 8:443-56 (1993) PMID:8326859
